Protein: CRK (CRK proto-oncogene, adaptor protein)
Organism: Homo sapiens
Source: PhosphoSitePlus regulatory sites
Protein type: Adaptor/scaffold; Motility/polarity/chemotaxis; Oncoprotein
UniProt: P46108

Modified sites with a known effect (4):
- S41 phosphorylation: VFLVRDSsTSPGDYV | domain SH2 | process: carcinogenesis, induced; cell motility, induced; transcription, inhibited | PMID 22848689
- Y221 phosphorylation: GGPEPGPyAQPSVNT | function: molecular association, regulation; intracellular localization | process: apoptosis, induced; cell adhesion, altered; cell adhesion, inhibited | protein binding: Arg (induced); P130Cas (induced); PAX1 (disrupted); RAPGEF1 (disrupted); Abl iso2 (induced); CRK (induced); PXN iso2 (disrupted) | PMID 12198159; 12799422; 12955086; 25381819; 28790195; 36079767; 8194526
- Y239 phosphorylation: NLQNGPIyARVIQKR | domain SH3_2 | function: molecular association, regulation | protein binding: CSK (induced) | PMID 25381819
- Y251 phosphorylation: QKRVPNAyDKTALAL | domain SH3_2 | function: molecular association, regulation; enzymatic activity, induced | process: cell motility, induced; cell adhesion, inhibited | protein binding: Arg (induced); STAP1 (induced); Abl (induced); Abi-1 (induced); SHIP-2 (induced); SHC2 (induced) | PMID 21602891; 25381819; 26473374
